lipoyl amidotransferase
KEGG ortholog K18821
Symbol: lipL
EC: 2.3.1.200

Reactions catalysed:
  Lipoylprotein + Lipoyl-carrier protein E2 <=> Glycine cleavage system H + Enzyme N6-(lipoyl)lysine (R12426)

Pathways:
  Lipoic acid metabolism (ko00785)
  Metabolic pathways (ko01100)

Functional classification:
  Enzymes > 2. Transferases > 2.3  Acyltransferases > 2.3.1  Transferring groups other than aminoacyl groups > 2.3.1.200  lipoyl amidotransferase

Cross-references:
  RN: R12426
  COG: COG0095

References:
  Christensen QH et al. A complex lipoate utilization pathway in Listeria monocytogenes. J Biol Chem 286:31447-56 (2011) doi:10.1074/jbc.M111.273607
